Candidate Homo sapiens genes, from OCR of the figure and alias matching: ATG5, ATG7, XBP1, ATG16L1, IRGM, CGA

Paper: PMC7120363
Pathway figure: Autophagy is involved in the regulation of the normal function of the intestinal mucosa and the pathogenesis of enteritis
